# FDPS
Organism: Homo sapiens
Identifier: P14324
Protein name: Farnesyl pyrophosphate synthase

Regulation collected from pathway and interaction resources:
1. FGFR1 (Fibroblast growth factor receptor 1) acts on FDPS [HPRD, Lit-BM-17, PhosphoPoint, SPIKE; PMID 12020352, 16713569]
2. NFYA (Nuclear transcription factor Y subunit alpha) induces transcription of FDPS [HOCOMOCO, NTNU.Curated, TFactS, DoRothEA confidence A; PMID 20450493, 7665553, 8798690]
3. SREBF1 (Sterol regulatory element-binding protein 1) induces transcription of FDPS [ENCODE-proximal, ExTRI, NTNU.Curated, ReMap, TFactS, TRRUST, DoRothEA confidence A; PMID 8798690, 9651391]
4. SREBF2 (Sterol regulatory element-binding protein 2) induces transcription of FDPS [ARACNe-GTEx, ENCODE-proximal, ExTRI, GEREDB, NTNU.Curated, ReMap, TFactS, TRRUST, DoRothEA confidence B; PMID 12177166, 20450493]
5. CREBBP (Histone lysine acetyltransferase CREBBP) induces transcription of FDPS [TFactS; PMID 9651391]
6. GATA2 (Endothelial transcription factor GATA-2) induces transcription of FDPS [DoRothEA-A, HOCOMOCO, ORegAnno, DoRothEA confidence A; PMID 22951020]
7. NFYC (Nuclear transcription factor Y subunit gamma) induces transcription of FDPS [HOCOMOCO, TRRUST, DoRothEA confidence C; PMID 20450493]
8. PAX5 (Paired box protein Pax-5) induces transcription of FDPS [ExTRI, Pavlidis2021; PMID 19056481]
9. POU2F1 (POU domain, class 2, transcription factor 1) induces transcription of FDPS [ExTRI, NTNU.Curated; PMID 19056481]
10. YY1 (Transcriptional repressor protein YY1) represses transcription of FDPS [DoRothEA-A, HTRI, HTRIdb, TFactS, TRRUST, DoRothEA confidence A; PMID 10318878]
11. Binding partners, no direction known: ATXN1 [HPRD, IntAct, SPIKE; PMID 16713569, 32814053]

Intercellular roles and location: intracellular, receptor, transmembrane